Enzyme: Camk2b
Species: Mus musculus
Database: iPTMnet
Note: the organism is that of the substrates

Substrates (phosphorylation sites) (1):
- Camk2b (calcium/calmodulin-dependent protein kinase II, beta): T287 (UniProt); PMID 16452087
